A pathway in Escherichia coli.

How the pathway is wired:
- MsbB (lpxM) is linked to HtrB (lpxL)
- FtsH is linked to YccA
- YccA is linked to HflK
- HflK is linked to HflC
- HflC is linked to YccA
- UppP (bacA) is linked to LpxB
- PbpA (mrcA) is linked to FtsH
- FtsH is linked to YidC
- YidC is linked to Pbp2 (mrdA)
- OpgH (mdoH) is linked to PlsB
- PlsB is linked to PlsC
- PlsB is linked to Acp
- Acp is linked to Aas
- Acp is linked to AccA
- Acp is linked to FabZ
- LepA is linked to RL22 (rplV)
- LepA is linked to RL9 (rplI)
- RL22 (rplV) is linked to RS8 (rpsH)
- RS8 (rpsH) is linked to RL16 (rplP)
- RS8 (rpsH) is linked to RlmH
- RL16 (rplP) is linked to RL1 (rplA)
- RL16 (rplP) is linked to RS3 (rpsC)
- FtsY is linked to Srp54 (ffh)
- Hfq is linked to HrpA
- Hfq is linked to Rne
- Hfq is linked to Rnr
- Hfq is linked to DeaD
- Rne is linked to YcgG (pdeG)
- DeaD is linked to HrpA
- DeaD is linked to Rnr
- DeaD is linked to SrmB
- GlpD is linked to HtrB (lpxL)
- GlpD is linked to WecG (rffM)
- Kbl is linked to PlsB
- RpoD is linked to RpoB
- RpoD is linked to RpoA
- RpoD is linked to RpoC
- RpoD is linked to RpoZ
- RpoD is linked to NusA
- RpoD is linked to Rho
- RpoB is linked to RpoS
- RpoB is linked to RpoZ
- RpoB is linked to NusA
- RpoB is linked to NusG
- RpoB is linked to Rho
- NusA is linked to RpoZ
- NusG is linked to Rho
- RpoA is linked to RpoB
- RpoA is linked to RpoC
- RpoA is linked to RpoZ
- RpoA is linked to NusA
- RpoA is linked to NusG
- RpoA is linked to Rho
- RpoC is linked to RpoB
- RpoC is linked to RpoZ
- RpoC is linked to NusA
- RpoC is linked to NusG
- YbgC is linked to Acp
- YbgC is linked to PlsB
- YbgC is linked to PlsX
- RlmM is linked to RlmA
- RlmM is linked to RL4 (rplD)
- RlmM is linked to RL2 (rplB)
- RlmM is linked to RL17 (rplQ)
- RlmM is linked to RS3 (rpsC)
- RL4 (rplD) is linked to RL22 (rplV)
- RL4 (rplD) is linked to RsmE
- RL4 (rplD) is linked to RL5 (rplE)
- RL4 (rplD) is linked to RL1 (rplA)
- RL4 (rplD) is linked to RS3 (rpsC)
- RsmE is linked to RL3 (rplC)
- RL2 (rplB) is linked to RsmE
- RL2 (rplB) is linked to RL4 (rplD)
- RL2 (rplB) is linked to RL9 (rplI)
- RL2 (rplB) is linked to RS1 (rpsA)
- RL17 (rplQ) is linked to Rl21 (rplU)
- RL17 (rplQ) is linked to RL2 (rplB)
- RL17 (rplQ) is linked to RL3 (rplC)
- RL17 (rplQ) is linked to RL1 (rplA)
- Rl21 (rplU) is linked to RL18 (rplR)
- Rl21 (rplU) is linked to RL25 (rplY)
- RhlB is linked to Rne
- Eno is linked to Rne
- FadI (fre) is linked to HldD
- TIG is linked to RL22 (rplV)
- TIG is linked to RL7 (rplL)
- TIG is linked to RL4 (rplD)
- TIG is linked to RL2 (rplB)
- TIG is linked to RL3 (rplC)
- TIG is linked to RL17 (rplQ)
- TIG is linked to RL23 (rplW)
- TIG is linked to RL13 (rplM)
- TIG is linked to RL6 (rplF)
- TIG is linked to RL5 (rplE)
- TIG is linked to RL14 (rplN)
- TIG is linked to RL29 (rpmC)
- TIG is linked to RL28 (rpmB)
- TIG is linked to RL1 (rplA)
- TIG is linked to RL16 (rplP)
- TIG is linked to RS14 (rpsN)
- TIG is linked to RS21 (rpsU)
- TIG is linked to RS1 (rpsA)
- TIG is linked to RS3 (rpsC)
- TIG is linked to RS13 (rpsM)
- TIG is linked to RS4 (rpsD)
- RL23 (rplW) is linked to Rl21 (rplU)
- RL23 (rplW) is linked to RL18 (rplR)
- RL23 (rplW) is linked to RL25 (rplY)
- RL23 (rplW) is linked to RL5 (rplE)
- RL13 (rplM) is linked to RL2 (rplB)
- RL13 (rplM) is linked to RL17 (rplQ)
- RL13 (rplM) is linked to RL9 (rplI)
- RL13 (rplM) is linked to RL14 (rplN)
- RL13 (rplM) is linked to RS3 (rpsC)
- RL6 (rplF) is linked to RL2 (rplB)
- RL28 (rpmB) is linked to RL32 (rpmF)
- RS14 (rpsN) is linked to RL2 (rplB)
- RS14 (rpsN) is linked to RL1 (rplA)
- RS13 (rpsM) is linked to RL2 (rplB)
- RS13 (rpsM) is linked to RS3 (rpsC)
- RS13 (rpsM) is linked to RS4 (rpsD)
- RS4 (rpsD) is linked to RL2 (rplB)
- RS4 (rpsD) is linked to RL17 (rplQ)
- RS4 (rpsD) is linked to RL1 (rplA)
- RS4 (rpsD) is linked to RS9 (rpsI)
- RS4 (rpsD) is linked to RS5 (rpsE)
- RS4 (rpsD) is linked to RS3 (rpsC)
- RS4 (rpsD) is linked to RS4 (rpsD)
- RS4 (rpsD) is linked to RlmH
- RS9 (rpsI) is linked to Rl21 (rplU)
- RS9 (rpsI) is linked to RL2 (rplB)
- RS9 (rpsI) is linked to RS3 (rpsC)
- RS9 (rpsI) is linked to RlmH
- RS5 (rpsE) is linked to Rl21 (rplU)
- RS5 (rpsE) is linked to RL4 (rplD)
- RS5 (rpsE) is linked to RL2 (rplB)
- RS5 (rpsE) is linked to RL3 (rplC)
- RS5 (rpsE) is linked to RL17 (rplQ)
- RS5 (rpsE) is linked to RL23 (rplW)
- RS5 (rpsE) is linked to RL1 (rplA)
- RS5 (rpsE) is linked to If3 (infC)
- RS5 (rpsE) is linked to RS9 (rpsI)
- RS5 (rpsE) is linked to RS20 (rpsT)
- RS5 (rpsE) is linked to RS1 (rpsA)
- RS5 (rpsE) is linked to RS12 (rpsL)
- RS5 (rpsE) is linked to RS8 (rpsH)
- RS5 (rpsE) is linked to RS3 (rpsC)
- If3 (infC) is linked to RL7 (rplL)
- If3 (infC) is linked to Rl21 (rplU)
- If3 (infC) is linked to RL33 (rpmG)
- If3 (infC) is linked to RL9 (rplI)
- If3 (infC) is linked to RL5 (rplE)
- If3 (infC) is linked to RL34 (rpmH)
- If3 (infC) is linked to RL20 (rplT)
- If3 (infC) is linked to RL11 (rplK)
- If3 (infC) is linked to RS21 (rpsU)
- If3 (infC) is linked to RS20 (rpsT)
- If3 (infC) is linked to RS18 (rpsR)
- If3 (infC) is linked to RS1 (rpsA)
- If3 (infC) is linked to RS3 (rpsC)
- RL33 (rpmG) is linked to RL30 (rpmD)
- RL11 (rplK) is linked to RL1 (rplA)
- RL11 (rplK) is linked to RS3 (rpsC)
- RsmD is linked to RL2 (rplB)
- Psd is linked to PlsB
- Psd is linked to PflB
- Psd is linked to GlpD
- PflB is linked to PlsB
- GlpD is linked to PlsB
- GlpD is linked to PflB
- YbjX is linked to Pss (pssA)
- Pss (pssA) is linked to Ppx
- PhoL (ybeZ) is linked to Pss (pssA)
- PhoL (ybeZ) is linked to FabZ
- RlmE is linked to RL22 (rplV)
- RlmE is linked to RL4 (rplD)
- RlmE is linked to RL3 (rplC)
- RlmE is linked to RL1 (rplA)
- RsmH is linked to RL7 (rplL)
- RsmH is linked to RL3 (rplC)
- RsmB is linked to RL4 (rplD)
- RsmB is linked to RL2 (rplB)
- RsmB is linked to RL3 (rplC)
- RsgA is linked to RL22 (rplV)
- RsgA is linked to RL7 (rplL)
- RsgA is linked to RL4 (rplD)
- RsgA is linked to RL3 (rplC)
- RsgA is linked to RL33 (rpmG)
- RsgA is linked to RL23 (rplW)
- RsgA is linked to RS1 (rpsA)
- RsgA is linked to RS3 (rpsC)
- GreB is linked to RL3 (rplC)
- RfaI is linked to RfaJ
- SelB is linked to RL22 (rplV)
- SelB is linked to RL7 (rplL)
- SelB is linked to Rl21 (rplU)
- SelB is linked to RL4 (rplD)
- SelB is linked to RL2 (rplB)
- SelB is linked to RL3 (rplC)
- SelB is linked to RL25 (rplY)
- SelB is linked to RL9 (rplI)
- SelB is linked to RL28 (rpmB)
- SelB is linked to RL24 (rplX)
- SelB is linked to RL1 (rplA)
- SelB is linked to RL20 (rplT)
- SelB is linked to RS20 (rpsT)
- SelB is linked to RS1 (rpsA)
- SelB is linked to RS3 (rpsC)
- NusA is linked to RL22 (rplV)
- NusA is linked to RL4 (rplD)
- NusA is linked to RL2 (rplB)
- NusA is linked to RL3 (rplC)
- NusA is linked to RL6 (rplF)
- NusA is linked to RL5 (rplE)
- NusA is linked to RL24 (rplX)
- NusA is linked to RL1 (rplA)
- NusA is linked to If2 (infB)
- NusA is linked to RS3 (rpsC)
- If2 (infB) is linked to RL33 (rpmG)
- RL15 (rplO) is linked to RL2 (rplB)
- RL15 (rplO) is linked to RS9 (rpsI)
- AmpM (map) is linked to RL22 (rplV)
- AmpM (map) is linked to RL7 (rplL)
- AmpM (map) is linked to RL4 (rplD)
- AmpM (map) is linked to RL33 (rpmG)
- AmpM (map) is linked to RL23 (rplW)
- AmpM (map) is linked to RL9 (rplI)
- AmpM (map) is linked to RL28 (rpmB)
- AmpM (map) is linked to RS20 (rpsT)
- AmpM (map) is linked to RS4 (rpsD)
- RsmG is linked to If2 (infB)
- RlmN is linked to RL22 (rplV)
- RlmN is linked to RL7 (rplL)
- RlmN is linked to Rl21 (rplU)
- RlmN is linked to RL18 (rplR)
- RlmN is linked to RL4 (rplD)
- RlmN is linked to RL2 (rplB)
- RlmN is linked to RL3 (rplC)
- RlmN is linked to RL17 (rplQ)
- RlmN is linked to RL23 (rplW)
- RlmN is linked to RL9 (rplI)
- RlmN is linked to RL5 (rplE)
- RlmN is linked to RL29 (rpmC)
- RlmN is linked to RL28 (rpmB)
- RlmN is linked to RL27 (rpmA)
- RlmN is linked to RL24 (rplX)
- RlmN is linked to RL1 (rplA)
- RlmN is linked to If2 (infB)
- RlmN is linked to RL20 (rplT)
- RlmN is linked to If3 (infC)
- RlmN is linked to RlmL
- RlmN is linked to RS18 (rpsR)
- RlmN is linked to RS1 (rpsA)
- RlmN is linked to RS3 (rpsC)
- RL27 (rpmA) is linked to RL5 (rplE)
- RL27 (rpmA) is linked to RS3 (rpsC)
- RlmL is linked to RL1 (rplA)
- RlmL is linked to RS3 (rpsC)
- RlmL is linked to RS2 (rpsB)
- RS2 (rpsB) is linked to RlmH
- DeaD is linked to RL22 (rplV)
- DeaD is linked to Rl21 (rplU)
- DeaD is linked to RL18 (rplR)
- DeaD is linked to RL4 (rplD)
- DeaD is linked to RL2 (rplB)
- DeaD is linked to RL3 (rplC)
- DeaD is linked to RL17 (rplQ)
- DeaD is linked to RL23 (rplW)
- DeaD is linked to RL13 (rplM)
- DeaD is linked to RL6 (rplF)
- DeaD is linked to RL9 (rplI)
- DeaD is linked to RL28 (rpmB)
- DeaD is linked to RL27 (rpmA)
- DeaD is linked to RL24 (rplX)
- DeaD is linked to RL1 (rplA)
- DeaD is linked to RL16 (rplP)
- DeaD is linked to RL11 (rplK)
- DeaD is linked to RlmL
- DeaD is linked to RS15 (rpsO)
- DeaD is linked to RS14 (rpsN)
- DeaD is linked to RS21 (rpsU)
- DeaD is linked to RS20 (rpsT)
- DeaD is linked to RS18 (rpsR)
- DeaD is linked to RS1 (rpsA)
- DeaD is linked to RS3 (rpsC)
- RS15 (rpsO) is linked to RL2 (rplB)
- RS15 (rpsO) is linked to RL1 (rplA)
- RS15 (rpsO) is linked to RS3 (rpsC)
- IhfB is linked to IhfA
- RsmC is linked to RL4 (rplD)
- RsmC is linked to RL2 (rplB)
- RsmC is linked to RS3 (rpsC)
- RS6 (rpsF) is linked to RL5 (rplE)
- RS16 (rpsP) is linked to RL4 (rplD)
- RS16 (rpsP) is linked to RL2 (rplB)
- RS16 (rpsP) is linked to RL17 (rplQ)
- RS16 (rpsP) is linked to RL1 (rplA)
- RS16 (rpsP) is linked to RS9 (rpsI)
- RS16 (rpsP) is linked to RS3 (rpsC)
- RS16 (rpsP) is linked to RS4 (rpsD)
- RS19 (rpsS) is linked to RL2 (rplB)
- RS19 (rpsS) is linked to RL1 (rplA)
- RS19 (rpsS) is linked to RS5 (rpsE)
- RS19 (rpsS) is linked to RS4 (rpsD)
- GreA is linked to RL4 (rplD)
- GreA is linked to RL2 (rplB)
- GreA is linked to RL13 (rplM)
- GreA is linked to RL10 (rplJ)
- GreA is linked to RL5 (rplE)
- GreA is linked to RS5 (rpsE)
- GreA is linked to RS10 (rpsJ)
- GreA is linked to RS2 (rpsB)
- Efg (fusA) is linked to RS1 (rpsA)
- Efg (fusA) is linked to EftS (tsf)
- EftS (tsf) is linked to RS1 (rpsA)
- RS7 (rpsG) is linked to RL2 (rplB)
- RS7 (rpsG) is linked to RL1 (rplA)
- RS7 (rpsG) is linked to RS9 (rpsI)
- RS7 (rpsG) is linked to RS13 (rpsM)
- RS7 (rpsG) is linked to RS4 (rpsD)
- RS7 (rpsG) is linked to If1 (infA)
- AtpD (atpH) is linked to AtpA
- AtpA is linked to AtpL (atpE)
- AtpG is linked to AtpA
- AtpG is linked to AtpE (atpC)
- AtpG is linked to AtpB (atpD)
- AtpE (atpC) is linked to AtpL (atpE)
- AtpE (atpC) is linked to AtpA
- AtpB (atpD) is linked to AtpA
- NuoB is linked to NuoH
- NuoB is linked to NuoA
- NuoB is linked to NuoJ
- NuoB is linked to NuoCD
- NuoB is linked to NuoI
- NuoCD is linked to NuoN
- NuoCD is linked to NuoI
- NuoI is linked to NuoH
- NuoE is linked to NuoF
- NuoE is linked to NuoG
- NuoF is linked to NuoG
- NuoG is linked to LldD
- NuoG is linked to NuoCD
- LldD is linked to NuoF
- LldD is linked to NuoCD
- DadA is linked to MurG
- MurG is linked to GlpD
- GlpD is linked to DamX
- PflB is linked to FtsZ (minD)
- FtsZ (minD) is linked to FtsA
- FtsZ (minD) is linked to FtsE
- FtsZ (minD) is linked to ZipA
- FtsZ (minD) is linked to FtsK
- FtsA is linked to MreB
- FtsA is linked to FtsX
- FtsA is linked to FtsI
- FtsA is linked to FtsK
- FtsA is linked to FtsN
- MreB is linked to Add
- MreB is linked to MinD
- Add is linked to FtsA
- FtsI is linked to FtsW
- FtsW is linked to FtsL
- FtsL is linked to FtsQ
- FtsL is linked to FtsI
- FtsL is linked to FtsN
- FtsQ is linked to FtsA
- FtsQ is linked to FtsX
- FtsQ is linked to FtsQ
- FtsQ is linked to FtsI
- FtsQ is linked to FtsN
- FtsQ is linked to FtsB
- FtsN is linked to FtsI
- FtsN is linked to FtsW
- FtsB is linked to FtsL
- FtsB is linked to FtsI
- FtsB is linked to FtsW
- FtsB is linked to FtsN
- FrdB is linked to FrdA
- FrdA is linked to FrdC
- FrdD is linked to FrdA
- Dld is linked to MurG
- DbhA (hupA) is linked to MurG
- PstB is linked to GlpD
- PstB is linked to FtsZ (minD)
- Glyoxylate Cycle (MdH, AceE, AcoN2 (acnB), AcoN1 (acnA), CisY (gltA)) is linked to Odp2 (aceF)
- Pt1 (ptsI) is linked to PthP (ptsH)
- PthP (ptsH) is linked to PtgA (crr)
- YbbO is linked to HemH
- IlvD is linked to MetN
- CarA is linked to CarB
- NifU (iscS) is linked to IscS
- SucC is linked to SucD
- GatY is linked to GatZ
- AccD is linked to AccC
- AccD is linked to PgK
- AccD is linked to AccA
- AccA is linked to AccC
- TreC is linked to PdxH
- PtnAB (manX) is linked to PgK
- IspG is linked to RodZ (mreB)
- RodZ (mreB) is linked to YbbP
- DldH (lpdA) is linked to GcsT (gcvT)
- DldH (lpdA) is linked to Odp1 (aceE)
- DldH is linked to Odo1 (sucA)
- RpoE is linked to RpoE
- EftU1 is linked to EftU2
- EftU2 is linked to MreB
- MreB is linked to EftU1
- DhsD is linked to DhsC (sdhC)
- DhsC (sdhC) is linked to DhsA (sdhA)
- DhsA (sdhA) is linked to DhsB (sdhB)
- DhsA (sdhA) is linked to DhsD
- DhsA (sdhA) is linked to ArnA

Also drawn, without a connecting line: MsbA; Lpt ABFGC is a lipopolysaccharide transport system (LptA:LptG:LptF:LptC:LptB complex); KdtA (waaA); Lipid A biosynthesis (ArnC, ArnT, ArnD, ArnA); (SecY, SecE, SecG); SecY:SecE:SecG:SecA:SecB complex; psp operon regulation (PspB:PspC:PspA:PspD complex); cell division complex LpoB-PbpB (FtsZ (minD):PbpB (mrcB):LpoB complex); responce to stress complex RpoE-RseA-RseP (RpoE:RseP:RseA complex); glycerol-3-phosphate / glycerol-2-phosphate ABCtransporter (UgpC:UgpA:UgpE:UgpB complex); arginine ABC transporter (ArtP:ArtQ:ArtM:ArtJ:ArtI complex); peptide ABC transporter SapABCDF (SapC:SapB:SapF:SapD:SapA complex); SecD-SecF-YajC-YidC Secretion Complex (YajC:SecD:SecF:YidC complex); cytochrome bo terminal oxidase (CyoD:CyoC:CyoB:CyoA complex); DnaJ/DnaK/GrpE (GrpE:DnaJ:DnaK complex); Glycogen Biosynthesis I (Smp (ytjB), GlgA); YadG/YadH ABC transporter (YadG:YadH complex); sulfate / thiosulfate ABC transporter (CysA:CysW:CysT (cysU):CysP complex); ZnuA/ZnuB/ZnuC ABC transporter (ZnuC (znuA):ZnuB:ZnuA complex); glutamine ABC transporter (GlnQ:GlnB:GlnH complex); histidine ABC transporter (HisP:HisM:HisQ:HisJ complex); glutathione ABC transporter CydDC (CydD:CydC complex); phosphate ABC transporter (PstB:PstC:PstA:PstS complex); Potassium CPA2 (KefG:KefB complex); Glucose PTS Permease (PtgA (crr):PttBC (treB) complex); TatABCE protein export complex (TatC:TatB:TatE:TatA complex); LolCDE ABC lipoprotein transporter (LolE:LolC:LolA:LolB:LolD complex); superpathway of fatty acid biosynthesis I (FabF, FabG, FabB, FabR, FabI, FabZ); phospholipid ABC transporter (MlaE:MlaD:MlaC:MlaB:MlaF complex); MukBEF complex (MukB:MukF:MukE complex); topoisomerase IV (ParC:ParE complex); aerobic fatty acid oxidation complex (FadB, FadA); DNA gyrase (GyrA:GyrB complex); LpoA; FtsN; AmpA (pepA); LonH (ycbZ); OpdA (prlC); MurG; DnaA; MukB (rffM); SeqA; DbhA (hupA); WbbK; RhlE; Fis; PncB; DadA; Dpo1 (polA); Ch60 (groEL); Ch10 (groES); HslU; Crp; PpiB; PutA; DnaB; HtpG; RlmF; Def; AckA; Rrf; Sra; YfiF; RsmC; RsmA; RsmI; GlpD; PyrD; NdK; GlgC; PspA; MetH; GlgB; MinE; SthA; DppF; YjgR; YifE (maoP); PyrG; YhbJ (rapZ); LacI; EngB; YdiJ (yidJ)

Members (374): ihfB, ihfA, hflC, hflK, yccA, ftsH, lptA, lptG, lptF, lptC, msbA, waaA, lptB, waaL, waaF, waaP, waaQ, waaC, arnC, arnT, arnD, arnA, wecA, rffM, lpxM, lpxL, glpD, wbbK, mrcA, bacA, ftsN, lpxB, lpoA, mrdA, yidC, murG, dld, dadA, hupA, pstB, pflB, minD, ftsE, ftsA, add, yjgR, maoP, minE, minC, pyrG, ispG, mreB, ybbP, mreD, mreC, plsC, pssA, ybjX, ybeZ, ybgC, accA, ppx, mdoH, plsB, psd, aas, kbl, fabZ, plsX, rlmH, rlmE, rplA, rpmJ1, rlmN, rplY, rsmA, rpsL, rplC, rplJ, rplN, rpsK, rplU, rpsI, map, tsf, rsmE, rsmG, def, rlmA, greB, rplK, rpsH, rsmD, rsmI, rlmF, tig, rpsM, rpsE, rplV, rpsG, rplQ, selB, deaD, rsmC, rplO, rsmH, rpsD, rpmB, rplS, rpsC, rpsP, rlmM, infC, rsgA, sra, rpsO, rpmD, rplB, fusA, rplT, rpmC, rplW, rplI, rpsJ, rplR, rplE, rplD, rpmI, rpsB, rpmA, rpmE, rsmB, rplM, rpsT, rpsU, rplL, rplF, greA, rpsR, infB, infA, rpsS, rpsA, rpmF, rplP, rpmH, nusA, lepA, rplX, rpsF, rpmG, rpsN, rlmL, ackA, ftsY, ffh, secY, secE, secG, secA, secB, damX, ftsL, ftsI, ftsQ, ftsB, ftsW, ftsX, ftsK, zipA, engB, mrcB, lpoB, pspB, pspC, pspA, pspD, rpoE, rseP, rseA, rapZ, pnp, rhlB, eno, hrpA, pdeG, srmB, rnr, hfq, rne, ppk, rhlE, pncB, nuoE, nuoG, nuoB, nuoI, nuoC, nuoF, nuoH, nuoA, nuoJ, nuoN, nuoK, nuoM, nuoL, atpA, atpD, atpC, atpE, atpH, atpG, atpF, yadG, yadH, ugpC, ugpA, ugpE, lacI, ugpB, metN, metI, metQ, ilvD, cysA, cysW, cysU, cysP, znuA, znuB, glnQ, glnB, glnH, hisP, hisM, hisQ, hisJ, artP, artQ, artM, artJ, artI, cydD, cydC, pstC, pstA, pstS, kefG, kefB, sapC, sapB, sapF, sapD, sapA, crr, ptsG, ptsH, ptsI, treB, manX, manY, manZ, frdA, frdB, frdD, frdC, sdhB, sdhA, sdhC, lldD, ndk, sthA, cyoD, cyoC, cyoB, cyoA, pyrD, pgk, yajC, secD, secF, tatC, tatB, tatE, tatA, lolE, lolC, lolA, lolB, lolD, grpE, dnaJ, dnaK, ycbZ, prlC, pepA, groES, groEL, hslU, ppiB, htpG, accD, accB, accC, ytjB, glgA, gatY, gatZ, aceF, lpdA, aceE, sucB, sucA, mdh, acnB, acnA, gltA, gcvP, gcvH, gcvT, sucC, sucD, iscS, metH, dppF, yidJ, carA, carB, hemY, hemG, hemH, ybbO, treC, pdxH, nusG, rpoB, rho, rpoA, rpoD, rpoC, rpoZ, rpoS, fadJ, fre, fadB, fadA, fabF, fabG, fabB, fabR, fabI, mlaE, mlaD, mlaC, mlaB, mlaF, dnaA, seqA, mukB, mukF, mukE, parC, parE, polA, fis, dnaB, gyrA, gyrB, crp, putA, yfiF, hflD, glgB, glgC

Pathway name: Escherichia coli K-12 peripherome
Organism: Escherichia coli. WikiPathways WP2472.
Classified as: classic metabolic pathway; regulatory pathway; signaling pathway

This is a schematic longitudinal section of an E. coli cell. A section of the inner membrane is depicted; the rest of the cell envelope is omitted for simplicity. Based on MultiFun classification Peripheral Inner Membrane proteins (PIM proteins, green circles) participate in 9 cellular processes (indicated with bold letters): cell structure; DNA-, RNA- and protein related; metabolism; transport; response to stress and cell division. Sub-categories of these processes are indicated with bold grey letters. The proteins are grouped according to known complexes (encircled in gray color schemes) and pathways, together with their integral inner membrane partners (yellow circles) where known (Keseler, I.M. [2009]). Protein-protein interactions derived from tandem-affinity purification experiments (Aranda, B et al [2010]) are also mapped (where available) and depicted with connecting lines. For visualization purposes the protein-protein interactions were integrated and loaded in Cytoscape (Keseler, I.M. [2009]).

Diagram labels: Proteases; DNA Pol I; RNA Degradosome; Rho; Label; Chaperones; Export; Biosynthesis; RNA; LPS; Peptidoglycan Biosynthesis; Phospholipid; DNA Helicase; Integration Host Factor; DNA gyrase; Cell Structure; Protein Related; UBI; Protein Transport; RNA Related; DNA Related; Metabolism; Uknown Function; Cell Division; Response to Stress; Transport; Cytoskeleton
Notes on components:
- FabR: Fatty acid biosynthesis Regulator
References:
- Papanastasiou M et al. (2013) The Escherichia coli peripheral inner membrane proteome. Mol Cell Proteomics. PMID 23230279